Automatic matches of the figure's words to Homo sapiens gene names (unchecked): PEPC, C3, HADH, ACADS, MMAA, MCEE, HPD, MMAB, CS, PC

Caption: Metabolic pathway reconstruction. (a) Carbon concentrating mechanisms in Picochlorum tauri as inferred from its genome sequence. Carbonic anhydrases (CA) catalyse the reversible hydration of carbon dioxide (CO2). The carboxylation of phosphoenolpyruvate (PEP) stemming from glycolysis generates oxaloacetate (OAA), which can then be converted to malate or l‐aspartate. CO2 produced in the decarboxylation reactions (ME and PCK) is subsequently fixed by RubisCO. Enzymes involved in CCMs are indicated in light green‐filled ellipses. In higher plants, the enzymes associated with the biochemical CCMs are localised to specific cell compartments and are associated with metabolisms referred to as CAM photosynthesis and C4 photosynthesis (Yamori et al. 2014). In the picoalgae, the enzyme's exact localisation is not known. The multi‐label predictor DeepLoc (version 2.1) predicted a chloroplast localisation for PPDK, a mitochondrial localisation for the two MEs, and a cytoplasm localisation for PEPC and PCK. l‐Asp, l‐aspartate. See Figure 8 for the enzyme full names. (b) Overlap of the TCA cycle and the propionate breakdown pathways in P. tauri, as inferred from its genome sequence. Propionyl‐CoA is produced during the catabolism of Valine, Odd chain fatty acids, Methionine, Isoleucine and Threonine (VOMIT). The carboxylation pathway for propionate breakdown comprises three enzymes, depicted here in blue‐coloured ellipses. The carboxylation pathway generates succinyl‐CoA, a TCA cycle intermediate; bypassing the steps of the TCA cycle that produce CO2 and NADH, this pathway favours C‐conservation over energy conservation. The β oxidation‐like pathway for propionate breakdown leads to acetyl‐CoA (enzymes depicted in light orange), which favours energy production over C‐conservation. ACADS, short‐chain specific acyl‐CoA dehydrogenase (EC 1.3.8.1); ECH, enoyl‐CoA hydratase (EC 4.2.1.17); HADH, 3‐hydroxyisobutyryl‐CoA hydrolase (EC 3.1.2.4); HPD, 3‐hydroxypropionate dehydrogenase (EC 1.1.1.31); MCEE, methylmalonyl‐CoA epimerase; MMSA, malonate‐semialdehyde dehydrogenase (acetylating) (EC 1.2.1.18); MUT, methylmalonyl‐CoA mutase; PC, pyruvate carboxylase; PCC, propionyl‐CoA carboxylase; PDH, pyruvate dehydrogenase. Proteins required for the conversion of Cbl into AdoCbl are depicted in light green ellipses: MMAA, methylmalonic aciduria type A protein; MMAB, ATP:Cob(I)alamin adenosyltransferase. Enzyme cofactors derived from vitamins are depicted in grey. Full names and EC numbers of all other enzymes are given in Figures 8 and 10, and in Table S12
Paper: Phylogenomics Untangles the Metabolic Potential of Picochlorum tauri, a New Picoalgal Species Causing a Winter Bloom in the Mediterranean Thau Lagoon. Béatrice Bec, et al. Environ Microbiol. 2025 Sep 24;27(9). PMC12458973, F9
Pathway figure: Metabolic pathway reconstruction
